Source: MetaCyc pathway diagram

Processes:
1. 4,5-dichlorobenzene-1,2-diol + O2 => 2,3-dichloro-cis,cis-muconate + 2 H+
   catalysed by: chlorocatechol 1,2-dioxygenase; TcbC
2. 2,3-dichloro-cis,cis-muconate + H+ => 2-chloro-2-(2-chloro-5-oxofuran-2-yl)acetate
   catalysed by: chloromuconate cycloisomerase; TcbD
3. 2-chloro-2-(2-chloro-5-oxofuran-2-yl)acetate => chloride + H+ + 5-chloro-trans-dienelactone
4. H2O + 5-chloro-trans-dienelactone => H+ + 5-chloromaleylacetate
   catalysed by: TcbE; ClcD
5. H+ + NAD(P)H + 5-chloromaleylacetate => 5-chloro-3-oxoadipate + NAD(P)+
   catalysed by: TcbF
6. 5-chloro-3-oxoadipate => H+ + chloride + 2-maleylacetate
7. H+ + 2-maleylacetate + NAD(P)H => NAD(P)+ + 3-oxoadipate
   catalysed by: PcpE; ClcE; maleylacetate reductase 1; LinF; TftE; PnpE; maleylacetate reductase; MacA; TcbF; TcpD

The pathway described above is: 4,5-dichlorocatechol degradation

Identifier: PWY-6093
